EIF3C: pathway-derived functional interactions
Reactome functional interaction network. Organism: Homo sapiens.

EIF3C is acted on by [activation, shared input] EIF5.
EIF3C is functionally linked, without direction, to [same complex, shared input] EIF1AX, EIF2S1, EIF2S2, EIF2S3, EIF4A1, EIF4A2, EIF4B, EIF4E, EIF4G1, EIF4H, FAU, PABPC1, RPL13A, RPS10, RPS11, RPS12, RPS13, RPS14, RPS15, RPS15A, RPS16, RPS17, RPS18, RPS19, RPS2, RPS20, RPS21, RPS23, RPS24, RPS25, RPS26, RPS27, RPS27A, RPS28, RPS29, RPS3, RPS3A, RPS4X, RPS4Y1, RPS5, RPS6, RPS7, RPS8, RPS9, RPSA.
EIF3C is functionally linked, without direction, to [same complex] EIF3A, EIF3B, EIF3D, EIF3E, EIF3F, EIF3G, EIF3H, EIF3I, EIF3J, EIF3K, EIF3L, EIF3M.